Pathway: methylglyoxal degradation
Organism: Rhodopseudomonas palustris (strain HaA2)

Class: Secondary metabolite metabolism

Sub-pathway: (R)-lactate from methylglyoxal
Step 2 of 2: Hydroxyacylglutathione hydrolase, gene gloB (RPB_0069), UniProt Q2J429, EC 3.1.2.6
  an S-(2-hydroxyacyl)glutathione + H2O = a 2-hydroxy carboxylate + glutathione + H(+) [RHEA:21864]
  Cofactors: Zn(2+)
  Evidence for the pathway: by sequence model
